ugt1b7 (ZFIN:ZDB-GENE-080227-15)
GO-CAM causal activity model. Organism: Danio rerio.

Annotated activities:
- ugt1b7 has glucuronosyltransferase activity [direct assay: PMID 24728488]